Iojap (SEED subsystem)

Functional roles, each with the reactions it catalyses.

Adenylate cyclase (EC 4.6.1.1)
  ATP <=> PPi + cAMP (rxn00065)
Glutamate 5-kinase (EC 2.7.2.11)
  ATP + L-Glutamate <=> ADP + L-Glutamyl 5-phosphate (rxn00179)
Gamma-glutamyl phosphate reductase (EC 1.2.1.41)
  NADP + Phosphate + L-Glutamate5-semialdehyde <=> NADPH + H+ + L-Glutamyl 5-phosphate (rxn02373)
Biotin-protein ligase (EC 6.3.4.15)
  PPi + Biotinyl-5-AMP => ATP + H+ + BIOT (rxn00792)
  ATP + H2CO3 + Holo-[carboxylase] <=> ADP + Phosphate + H+ + Carboxybiotin-carboxyl-carrier protein (rxn06672)
Orotate phosphoribosyltransferase (EC 2.4.2.10)
  PPi + Orotidylic acid <=> PRPP + Orotate (rxn01362)
Nicotinate-nucleotide adenylyltransferase (EC 2.7.7.18)
  ATP + H+ + Nicotinate ribonucleotide <=> PPi + Deamido-NAD (rxn02155)
N-acetylglucosamine-1-phosphate uridyltransferase (EC 2.7.7.23)
  UTP + H+ + N-Acetyl-D-glucosamine1-phosphate <=> PPi + UDP-N-acetylglucosamine (rxn00293)
  Acetyl-CoA + D-Glucosamine1-phosphate <=> CoA + H+ + N-Acetyl-D-glucosamine1-phosphate (rxn03638)
Phosphatidate cytidylyltransferase (EC 2.7.7.41)
  CTP + 1,2-didodecanoyl-sn-glycerol 3-phosphate <=> PPi + CDP-1,2-didodecanoylglycerol (rxn08306)
  CTP + 1,2-ditetradecanoyl-sn-glycerol 3-phosphate <=> PPi + CDP-1,2-ditetradecanoylglycerol (rxn08307)
  CTP + 1,2-ditetradec-7-enoyl-sn-glycerol 3-phosphate <=> PPi + CDP-1,2-ditetradec-7-enoylglycerol (rxn08308)
  CTP + 1,2-dihexadecanoyl-sn-glycerol 3-phosphate <=> PPi + CDP-1,2-dihexadecanoylglycerol (rxn08309)
  CTP + 1,2-dihexadec-9-enoyl-sn-glycerol 3-phosphate <=> PPi + CDP-1,2-dihexadec-9-enoylglycerol (rxn08310)
  CTP + 1,2-dioctadecanoyl-sn-glycerol 3-phosphate <=> PPi + CDP-1,2-dioctadecanoylglycerol (rxn08311)
  CTP + 1,2-dioctadec-11-enoyl-sn-glycerol 3-phosphate <=> PPi + CDP-1,2-dioctadec-11-enoylglycerol (rxn08312)
  CTP + 1,2-diisoheptadecanoyl-sn-glycerol 3-phosphate <=> PPi + CDP-1,2-diisoheptadecanoylglycerol (rxn10220)
  CTP + 1,2-dianteisoheptadecanoyl-sn-glycerol 3-phosphate <=> PPi + CDP-1,2-dianteisoheptadecanoylglycerol (rxn10221)
  CTP + 1,2-diisotetradecanoyl-sn-glycerol 3-phosphate <=> PPi + CDP-1,2-diisotetradecanoylglycerol (rxn10222)
  CTP + 1,2-diisopentadecanoyl-sn-glycerol 3-phosphate <=> PPi + CDP-1,2-diisopentadecanoylglycerol (rxn10223)
  CTP + 1,2-dianteisopentadecanoyl-sn-glycerol 3-phosphate <=> PPi + CDP-1,2-dianteisopentadecanoylglycerol (rxn10224)
  CTP + 1,2-diisohexadecanoyl-sn-glycerol 3-phosphate <=> PPi + CDP-1,2-diisohexadecanoylglycerol (rxn10225)
LSU ribosomal protein L21p
  (nothing) <=> Protein biosynthesis (rxn13782)
LSU ribosomal protein L27p
  (nothing) <=> Protein biosynthesis (rxn13782)

Class: Experimental Subsystems > Plant-Prokaryote DOE project